Organism: Tetraodon nigroviridis (Spotted green pufferfish) (Chelonodon nigroviridis)

Member: Probable E3 ubiquitin-protein ligase makorin-1, gene mkrn1, UniProt Q4SRI6, EC 2.3.2.27
  S-ubiquitinyl-[E2 ubiquitin-conjugating enzyme]-L-cysteine + [acceptor protein]-L-lysine = [E2 ubiquitin-conjugating enzyme]-L-cysteine + N(6)-ubiquitinyl-[acceptor protein]-L-lysine.
  Function: E3 ubiquitin ligase catalyzing the covalent attachment of ubiquitin moieties onto substrate proteins.

Pathway: protein ubiquitination (protein modification) in Tetraodon nigroviridis (Spotted green pufferfish) (Chelonodon nigroviridis).
